Pathway figure: A-Kinase Anchoring Proteins: Getting to the heart of the matter
Paper: A-Kinase Anchoring Proteins: Getting to the heart of the matter. John D. Scott, et al. Circulation. ;121(10):1264-1271. PMC3014256, F3
Automatic matches of the figure's words to Homo sapiens gene names (unchecked): SIAH2, HDAC5, NFATC3

Caption: a) An upregulation of AKAP-Lbc facilitates PKD activation and phosphorylation of HDAC5, leading to transcriptional activation of the MEF pathway and the onset of hypertrophy. b) Calcium mediated activation of AKAP150-targeted PP2B leads to dephosphorylation of NFATc3 in arterial myocytes. Dephosphorylated NFATc3 accumulates in the nucleus where it leads to decreased gene expression of channel subunits. c) mAKAP organizes ubiquitin E3 ligases that managed the stability of the transcription factor HIF-1α During hypoxia, HIF1α translocated to the nucleus initiates transcription of proangiogenic, metabolic, and antiapoptotic genes that promote cell survival during hypoxia.
